5-((4-(2-(1-indolyl)ethoxy)-phenyl)methyl)thiazolidine-2,4-dione
Homo sapiens, Comparative Toxicogenomics Database, MeSH C112100

5-((4-(2-(1-indolyl)ethoxy)-phenyl)methyl)thiazolidine-2,4-dione results in increased activity of protein alternative form:
- PPARG (PMID 23563205)
